SGMS1: pathway-derived functional interactions
Reactome functional interaction network. Organism: Homo sapiens.

- SGMS1 acts on and is inhibited (-) by [activation, inhibition] SMPD1.
- SGMS1 is acted on by [activation] GAB2, GRB2, IL2, IL2RA, IL2RB, IL2RG, JAK1, JAK3, LCK, PIK3CA, PIK3R1, PTPN11, SHC1, SOS1.